Organism: Ustilago maydis 521
Core enzymes: none

Genes, in cluster order
- mat1 (UMAG_03114; KIS69143.1): acyltransferase Mat1
- mmf1 (UMAG_03115; KIS69144.1): major facilitator superfamily transporter Mmf1
- mac1 (UMAG_03116; KIS69145.1): acyltransferase Mac1
- emt1 (UMAG_03117; KIS69146.1): glycosyltransferase Emt1
- mac2 (UMAG_10636; KIS69148.1): acyltransferase Mac2

References: PMID 16885300, doi:10.1128/AEM.00506-06

The cluster makes mannosylerythritol lipids (FunBGCs FBGC00608).